EC 1.14.14.148: angelicin synthase

Other names: CYP71AJ4
Class: Oxidoreductases (EC 1.-.-.-) > Acting on paired donors, with incorporation or reduction of molecular oxygen. The oxygen incorporated need not be derived from O2 (EC 1.14.-.-) > With reduced flavin or flavoprotein as one donor, and incorporation of one atom of oxygen (EC 1.14.14.-)
Reaction catalysed:
- (S)-columbianetin + reduced [NADPH--hemoprotein reductase] + O2 = angelicin + acetone + oxidized [NADPH--hemoprotein reductase] + 2 H2O + H(+)
Rhea reactions: (S)-columbianetin + reduced [NADPH--hemoprotein reductase] + O2 = angelicin + acetone + oxidized [NADPH--hemoprotein reductase] + 2 H2O + H(+) (RHEA:27481)
Comments:
- This cytochrome P450 (heme-thiolate) enzyme from wild parsnip is involved in the formation of angular furanocoumarins.
- Attacks its substrate by syn-elimination of hydrogen from C-3'.
- Formerly EC 1.14.13.115.
Cofactors recorded on its proteins: heme (1)
Pathways recorded on its proteins:
- Secondary metabolite biosynthesis (1)

Swiss-Prot proteins (1 in 1 organisms):
- Pastinaca sativa (Wild parsnip) (Anethum pastinaca): CYP71AJ4 (C0SJS3)
